Pathway figure: JAK/STAT pathway regulators
Paper: Identification of JAK/STAT pathway regulators—Insights from RNAi screens. Patrick Müller, et al. Semin Cell Dev Biol. 2008 Aug;19(4-2):360-369. PMC2631610, F1
Automatic matches of the figure's words to Drosophila melanogaster gene names (unchecked): dome, hop, inc, Raf, Socs36E

Caption: Outline of the JAK/STAT signalling pathway indicating the principal core pathway components in Drosophila as well as the two pathway target genes used to generate pathway responsive reporter constructs (see text for details).
